Regulon: T-box(Val) regulon
Species: Streptococcus sanguinis SK36
Database: RegPrecise 3
Biological process: Amino acid metabolism
Effector: Val-tRNA
Regulator family: RF00230
Regulog: T-box(Val) - Streptococcaceae
Regulator type: RNA regulatory element
Size: 3 genes in 1 operons
Method: comparative genomics reconstruction; positions are relative to the first gene's start codon

Regulated operons:
Operon rimL-SSA_1820-valS
  Element: GATAGAATAAGTTCA... at -243 (score 52)
  rimL (SSA_1821): Acetyltransferase (EC 2.3.1.-)
  SSA_1820: hypothetical protein
  valS (SSA_1819): Valyl-tRNA synthetase (EC 6.1.1.9)
